# Isobromindione (INN)
KEGG drug D07279

[Properties]
Formula: C15H9BrO2
Exact mass: 299.9786
Mol weight: 301.13

[Efficacy]
Gout suppressant, Uricosuric

[Interactions]
Drug interaction

[Class]
Musculo-skeletal system agent
DG02042  Uricosurics

[Classification]
Anatomical Therapeutic Chemical (ATC) classification > M MUSCULO-SKELETAL SYSTEM > M04 ANTIGOUT PREPARATIONS > M04A ANTIGOUT PREPARATIONS > M04AB Preparations increasing uric acid excretion > M04AB04 Isobromindione
Drug groups > Musculo-skeletal system agent > DG02042  Uricosurics

[Comment]
ATC code: M04AB04

[Cross-references]
CAS: 1470-35-5
PubChem: 51091617
LigandBox: D07279
NIKKAJI: J22.751J
